# brother of ihog
KEGG ortholog K20245
Symbol: BOI

Pathways
* Hedgehog signaling pathway - fly (map04341)

Genes in model organisms
* Drosophila melanogaster (fruit fly): boi

Cross-references
* GO: 0008201

References
* Hartman TR et al. Drosophila Boi limits Hedgehog levels to suppress follicle stem cell proliferation. J Cell Biol 191:943-52 (2010) PMID:21098113
